Organism: Saccharomyces cerevisiae S288C
Source: Gene Ontology annotations (SGD)

Targets (1):
- TOM6 (S000005571), Tom6p: target of cyclin-dependent protein serine/threonine kinase activity, direct assay, during or as part of alpha helical protein insertion into mitochondrial outer membrane, PMID 25378463; target of cyclin-dependent protein serine/threonine kinase activity, mutant phenotype, during or as part of alpha helical protein insertion into mitochondrial outer membrane, PMID 25378463

Protein: CPX-336
Regulator gene: S000217682
